ATP-dependent Clp protease, protease subunit
KEGG ortholog K01358
Symbol: clpP, CLPP
EC: 3.4.21.92

## Pathways
* Cell cycle - Caulobacter (map04112)
* Longevity regulating pathway - worm (map04212)

## Diseases
* Perrault syndrome (H02095)

## Functional classification
* KEGG Orthology (KO) > Brite Hierarchies > Protein families: metabolism > Peptidases and inhibitors
* Enzymes > 3. Hydrolases > 3.4  Acting on peptide bonds (peptidases) > 3.4.21  Serine endopeptidases > 3.4.21.92  endopeptidase Clp
* Peptidases and inhibitors > Serine peptidases > Family S14: ClpP endopeptidase family

## Genes in model organisms
* Homo sapiens (human): CLPP
* Mus musculus (house mouse): Clpp
* Drosophila melanogaster (fruit fly): ClpP
* Caenorhabditis elegans (nematode): clpp-1
* Arabidopsis thaliana (thale cress): CLPP5, CLPP6, CLP2, CLPR1, CLPP3, CLPR4, NCLPP7, CLPP4, clpP
* Escherichia coli K-12 MG1655: clpP
* Bacillus subtilis subsp. subtilis 168: clpP
* Rattus norvegicus (rat): Clpp
* Danio rerio (zebrafish): clpp
* Oryza sativa japonica (Japanese rice): clpP, 4324049, 4325168, 4330071, 4332615, 4333096, 4336449, 4339792, 4340044, 4349523
* Mycobacterium tuberculosis H37Rv: clpP2, clpP1
* Pseudomonas aeruginosa PAO1: clpP, PA3326
* Synechocystis sp. PCC 6803: clpP

## Cross-references
* COG: COG0740

## References
* Maurizi MR et al. Sequence and structure of Clp P, the proteolytic component of the ATP-dependent Clp protease of Escherichia coli. J Biol Chem 265:12536-45 (1990) PMID:2197275
* Jenal U. The role of proteolysis in the Caulobacter crescentus cell cycle and development. Res Microbiol 160:687-95 (2009) PMID:19781638 [Caulobacter]
* Haynes CM et al. ClpP mediates activation of a mitochondrial unfolded protein response in C. elegans. Dev Cell 13:467-80 (2007) doi:10.1016/j.devcel.2007.07.016
